Actc1 (MGI:MGI:87905)
GO-CAM causal activity model. Organism: Mus musculus.

Annotated activities:
- Actc1 acts causally upstream of or within skeletal muscle thin filament assembly [mutant phenotype: PMID 9114002]
- Actc1 acts causally upstream of or within cardiac myofibril assembly [mutant phenotype: PMID 9114002]
- Actc1 acts causally upstream of or within cytoplasmic actin-based contraction involved in cell motility [mutant phenotype: PMID 22750946]
- Actc1 acts causally upstream of or within negative regulation of apoptotic process [mutant phenotype: PMID 14605248]
- Actc1 acts causally upstream of or within cardiac muscle tissue morphogenesis [mutant phenotype: PMID 14605248]
- Actc1 acts causally upstream of or within actomyosin structure organization [mutant phenotype: PMID 14605248]
Other statements:
- Actc1 (located in I band (part of left ventricle cardiac muscle; part of cardiac muscle cell)) [direct assay: PMID 16481394]